Naringenin
KEGG compound C00509
Also called: 4',5,7-Trihydroxyflavanone; (2S)-Naringenin; (-)-(2S)-Naringenin

[Properties]
  Formula: C15H12O5
  Exact mass: 272.0685
  Mol weight: 272.25

[Reactions]
  Naringenin + [Reduced NADPH---hemoprotein reductase] + Oxygen <=> Eriodictyol + [Oxidized NADPH---hemoprotein reductase] + H2O (R02442, EC 1.14.14.81, 1.14.14.82)
  Naringenin + 2 [Reduced NADPH---hemoprotein reductase] + 2 Oxygen <=> Pentahydroxyflavanone + 2 [Oxidized NADPH---hemoprotein reductase] + 2 H2O (R02443, EC 1.14.14.81)
  Naringenin + 2-Oxoglutarate + Oxygen <=> Dihydrokaempferol + Succinate + CO2 (R02444, EC 1.14.11.9)
  Naringenin + 2-Oxoglutarate + Oxygen <=> Apigenin + Succinate + CO2 + H2O (R02445, EC 1.14.20.5)
  Naringenin <=> Naringenin chalcone (R02446, EC 5.5.1.6)
  UDP-glucose + Naringenin <=> UDP + Naringenin 7-O-beta-D-glucoside (R02897, EC 2.4.1.185)
  Naringenin <=> Genistein (R06553)
  Naringenin + NADPH + H+ <=> Apiforol + NADP+ (R06610, EC 1.1.1.234)
  Naringenin + Oxygen + [Reduced NADPH---hemoprotein reductase] <=> 2-Hydroxy-2,3-dihydrogenistein + H2O + [Oxidized NADPH---hemoprotein reductase] (R07778, EC 1.14.14.87)
  Naringenin <=> Hesperetin (R08026)
  Naringenin <=> 8-C-Glucosylnaringenin (R08129)
  Dimethylallyl diphosphate + Naringenin <=> Diphosphate + Sophoraflavanone B (R08951, EC 2.5.1.70)
  S-Adenosyl-L-methionine + Naringenin <=> S-Adenosyl-L-homocysteine + Sakuranetin (R09791, EC 2.1.1.232)
  Naringenin + S-Adenosyl-L-methionine <=> Isosakuranetin + S-Adenosyl-L-homocysteine (R12213, EC 2.1.1.231)
  Naringenin + [Reduced NADPH---hemoprotein reductase] + Oxygen <=> Apigenin + [Oxidized NADPH---hemoprotein reductase] + 2 H2O (R12278, EC 1.14.19.76)
  Apigenin <=> Naringenin (R13066)
  Naringenin + NADH + H+ <=> Phloretin + NAD+ (R13073)
  Naringenin <=> 5,7,8-Trihydroxy-2-(4-hydroxyphenyl)-2,3-dihydro-4H-chromen-4-one (R13074)
  Naringenin 7-O-beta-D-glucoside + H2O <=> Naringenin + beta-D-Glucose (R13081, EC 3.2.1.21)

[Pathways]
  Flavonoid biosynthesis (map00941)
  Isoflavonoid biosynthesis (map00943)
  Degradation of flavonoids (map00946)
  Biosynthesis of phenylpropanoids (map01061)
  Metabolic pathways (map01100)
  Biosynthesis of secondary metabolites (map01110)

[Modules]
  Flavanone biosynthesis, phenylalanine => naringenin (M00137)
  Flavonoid biosynthesis, naringenin => pelargonidin (M00138)
  Isoflavone biosynthesis, liquiritigenin/naringenin => daidzein/genistein (M00941)
  Flavone degradation, luteolin/apigenin => DHCA/phloretate (M00967)

[Classification]
  Lipids > PK  Polyketides > PK12 Flavonoids > PK1214 Flavanones
  Phytochemical compounds > Flavonoids > Flavonoids > Flavanones
  Secondary metabolites in pathway maps [br08011.html] > Biosynthetic pathways and modules of secondary metabolites
  Dietary phytochemicals [br08012.html] > Flavonoids

[Cross-references]
  CAS: 480-41-1
  PubChem: 3792
  ChEBI: 17846
  LIPIDMAPS: LMPK12140001
  KNApSAcK: C00000982
  PDB-CCD: NAR[PDBj]
  J-GLOBAL: J325.849A
